# The Lysophospholipid Transporter(s) across the Blood-Brain Barrier (LPLT-BBB) Family (TC 9.C.21)

Transporter Classification Database family. Class 9: Incompletely Characterized Transport Systems; subclass 9.C: Functionally characterized transporters lacking identified sequences.

The Lysophospholipid Transporter(s) across the Blood-Brain Barrier (LPLT-BBB) Family The use of lysophospholipid (LPL) supplementation to prevent chronic and age-related diseases has been documented. Tsukahara et al. 2023 evaluated the transmembrane transport of LPL across rat and monkey blood-brain barrier (BBB) models. An in vitro monkey BBB model is required to elucidate the differences between rat and primate BBB-related data and to measure the permeability of LPLs being researched in relation to the human BBB. Based on previous experiments, porcine liver decomposition product-derived phospholipids (PEL) strongly inhibit alpha-synuclein (alpha-Syn) aggregation. The authors identified several candidates potentially relevant for the inhibition of alpha-Syn aggregation, such as LPC18:1, LPE18:1, and LPI18:0. Tsukahara et al. 2023 assessed the ability of these LPLs to pass through the in vitro rat and monkey BBB models. LPC18:1 showed high BBB permeability, LPI18:0 showed medium permeability, and the BBB permeation of LPE18:1 was negligible. These results suggest that LPC18:1 and LPI18:0 are functional food factors that can cross the BBB.